EC 3.2.1.65: levanase (BRENDA) (part 2 of 2)
Reaction: Glcpalpha(1-6)[Frufbeta(2-6)]n + H2O = Glcpalpha(1-6)[Frufbeta(2-6)]n-m + [Frufbeta(2-6)]m

Storage:
- -15°C, several months; Arthrobacter sp. [Avigad 1966]
- 4°C, phosphate buffer, pH 6.0; Actinomyces viscosus [Igarashi 1987]

Cloning:
- DNA and amino acid sequence determination and analysis, sequence comparisons, recombinant expression in Escherichia coli; Bacillus licheniformis [Porras-Dominguez 2014]
- expressed in Bacillus subtilis; Paenibacillus amylolyticus [Shi 2019]
- expressed in Escherichia coli BL21 cells; Bacillus subtilis [Mendez-Lorenzo 2015]
- expressed in Escherichia coli BL21(DE3) cells; Bacillus phage phiNIT1 [Ozaki 2017]
- expressed in Escherichia coli Rosetta 2 cells; Bacillus licheniformis [Porras-Dominguez 2017]
- expression in B. subtilis; Bacillus sp. L7 [Miasnikov 1997]
- expression in Escherichia coli; Bacillus subtilis, Gluconacetobacter diazotrophicus [Schoergendoerfer 1988, Schoergendoerfer 1987, Martin 1987, Friehs 1986, Wanker 1995b, Menendez 2002]
- expression in Lactobacillus plantarum; Bacillus subtilis [Holts 1994]
- expression in Lactobacillus-Escherichia coli; Bacillus subtilis [Wanker 1995a]
- expression in Pichia pastoris; Gluconacetobacter diazotrophicus, Beta vulgaris [Menendez 2004, Van den Ende 2003]
- gene lsdB, organized in one operon with gene lsdA, encoding levansucrase, organization of the lsdAB operon and relevant features of the intergenic sequence, expression analysis, overview; Gluconacetobacter diazotrophicus [Menendez 2009]
- gene sacC, DNA and amino acid sequence determination and analysis, phylogenetic tree, recombinant expression in Escherichia coli strain BL21(DE3); Bacillus licheniformis [Li 2014]

Purification:
- ammonium sulfate precipitation and Sephadex A-50 gel filtration; Treponema zioleckii [Kasperowicz 2010]
- by immobilization-nickel affinity chromatography, centrifugation, column chromatography and dialysis; Gluconacetobacter diazotrophicus [Menendez 2004]
- expression in Escherichia coli; Bacillus subtilis [Martin 1987]
- HisTrap column chromatography, and Superdex 200 gel filtration; Bacillus phage phiNIT1 [Ozaki 2017]
- HiTrap column chromatography; Bacillus licheniformis [Porras-Dominguez 2017]
- ion exchange column chromatography; Bacillus subtilis [Mendez-Lorenzo 2015]
- native extracellular enzyme 397fold from culture supernatant by ammonium sulfate fractionation, dialysis, gel filtration, and anion exchange chromatography; uncultured bacterium [Dahech 2013]
- phenyl Sepharose column chromatography and Q Sepharose chromatography; Paenibacillus amylolyticus [Shi 2019]

Application:
- agriculture; Lactiplantibacillus plantarum, Lacticaseibacillus casei [Wanker 1995a]
- agriculture (plant differentiation, growth promoting activities for some enteric bacteria); Streptomyces sp. 366L, Pseudomonas sp. No. 43 [Lim 1998, Kang 1999]
- agriculture (slime dissolving for more effective penetration of biocides inside the cell wall); Rhodotorula sp. [Chaudhary 1996]
- analysis (the enzymatic activity can be used to characterize the aquatic ecosystems impurity degree, the evolution prognosis and water quality maintenance, the Gilau dam reservoir sediment has a decreased and quite unstable enzymatic potential) [Curticapean 2007]
- food industry (the enzyme is used for enzymatic analysis of levan produced by lactic acid bacteria in fermented doughs); Paenibacillus amylolyticus [Shi 2019]
- medicine (enhancing effect on the immune system and other physiological functions); Pseudomonas strain K-52, Streptomyces sp. 366L, Pseudomonas sp. No. 43 [Kang 1998, Lim 1998, Kang 1999]
- medicine (mitogenic for human B lymphocytes and activates the alternative complement pathway); Bacillus subtilis [Igarashi 1987]
- medicine (pathogenicity of periodontal disease); Actinomyces viscosus [Igarashi 1987]
- nutrition (energy source); Streptomyces sp. 366L, Pseudomonas sp. No. 43 [Lim 1998, Kang 1999]
- nutrition (production of noncaloric sweeteners); Streptomyces sp. 366L, Pseudomonas sp. No. 43 [Lim 1998, Kang 1999]
- nutrition (production of pure fructose syrups); Bacillus subtilis [Wanker 1995b]
- synthesis (commercial production of ultra-high-fructose syrups); Gluconacetobacter diazotrophicus [Menendez 2004]
- synthesis (paper industry); Rhodotorula sp. [Chaudhary 1996]
- synthesis (protection from aging); Streptomyces sp. 366L, Pseudomonas sp. No. 43 [Lim 1998, Kang 1999]
- synthesis (synthesis of various products such as ethanol or aceton-butanol); Bacillus subtilis [Wanker 1995b]
- synthesis (the enzyme is used for simultaneous saccharification and fermentation of inulin to 2,3-butanediol. A fed-batch simultaneous saccharification and fermentation yields 103.0 g/liter 2,3-butanediol in 30 h, with a high productivity of 3.4 g/liter/h); Bacillus licheniformis [Li 2014]
- synthesis (the enzyme is uzilized for production of beta2-6 fructose oligosaccharides (levan-type FOS) through a sequential reactionwith levan produced from sucrose by bacterial levansucrases, method development, overview); Bacillus licheniformis [Porras-Dominguez 2014]

Names used:
- 2,6-beta-D fructan fructohydrolase; uncultured bacterium [Dahech 2013]
- 6-FEHs; Beta vulgaris [Van den Ende 2003]
- endo-levanase; Bacillus phage phiNIT1 [Ozaki 2017]
- endolevanase; Treponema zioleckii, Bacillus licheniformis, Aspergillus niger, Paenibacillus amylolyticus [Kasperowicz 2010, Porras-Dominguez 2014, Porras-Dominguez 2017, Shi 2019]
- exo-levanase; Gluconacetobacter diazotrophicus [Menendez 2002]
- exolevanase; Gluconacetobacter diazotrophicus [Menendez 2009]
- fructan-6-exohydrolase; Beta vulgaris [Van den Ende 2003]
- fructose-releasing exo-levanase; Gluconacetobacter diazotrophicus [Menendez 2004]
- LeA [Curticapean 2007]
- levanase [Curticapean 2007]
- levansucrase (the enzyme has an exo-type levanase activity); Bacillus subtilis [Mendez-Lorenzo 2015]
- LevB1; Bacillus licheniformis [Porras-Dominguez 2014, Porras-Dominguez 2017]
- LevP; Bacillus phage phiNIT1 [Ozaki 2017]
- LsdB; Gluconacetobacter diazotrophicus [Menendez 2002, Menendez 2004, Menendez 2009]
- ORF477; Bacillus phage phiNIT1 [Ozaki 2017]
- SacB (the enzyme has an exo-type levanase activity); Bacillus subtilis [Mendez-Lorenzo 2015]

References:
[Schoergendoerfer 1988] Schoergendoerfer, K.; Schwab, H.; Lafferty, R.M. Molecular characterization of Bacillus subtilis levanase and a C-terminal deleted derivative (1988), J. Biotechnol., 7, 247-258.
[Schoergendoerfer 1987] Schoergendoerfer, K.; Schwab, H.; Lafferty, R.M. Nucleotide sequence of a cloned 2.5 kb PstI-EcoRI Bacillus subtilis DNA fragment coding for levanase (1987), Nucleic Acids Res., 15, 9606.
[Igarashi 1987] Igarashi, T.; Takahashi, M.; Yamamoto, A.; Etoh, Y.; Takamori, K. Purification and characterization of levanase from Actinomyces viscosus ATCC19246 (1987), Infect. Immun., 55, 3001-3005.
[Martin 1987] Martin, I.; De Barbouille, M.; Ferrari, E.; Klier, A.; Rapoport, G. Characterization of the levanase gene of Bacillus subtilis which shows homology to yeast invertase (1987), Mol. Gen. Genet., 208, 177-184.
[Friehs 1986] Friehs, K.; Schoergendoerfer, K.; Schwab, H.; Lafferty, R.M. Cloning and phenotypic expression in Escherichia coli of a Bacillus subtilis gene fragment coding for sucrose hydrolysis (1986), J. Biotechnol., 3, 333-341.
[Avigad 1966] Avigad, G.; Bauer, S. Fructan hydrolases (1966), Methods Enzymol., 8, 621-628.
[Holts 1994] Holts, P.; Ferain, T.; Garmyn, D.; Bernhard, N.; Delcour, J. Use of homologous expression-secretion signals and vector-free stable chromosomal integration in engineering of Lactobacillus plantarum for alpha-amylase and levanase expression (1994), Appl. Environ. Microbiol., 60, 1401-1413.
[Wanker 1995a] Wanker, E.; Leer, R.J.; Pouwels, P.H.; Schwab, H. Expression of Bacillus subtilis levanase gene in Lactobacillus plantarum and Lactobacillus casei (1995), Appl. Microbiol. Biotechnol., 43, 297-303.
[Wanker 1995b] Wanker, E.; Huber, A.; Schwab, H. Purification and characterization of the Bacillus subtilis levanase produced in Escherichia coli (1995), Appl. Environ. Microbiol., 61, 1953-1958.
[Kang 1998] Kang, S.K.; Lee, S.O.; Lim, Y.S.; Jang, K.L.; Lee, T.H. Purification and characterization of a novel levanoctaoase-producing levanase from Pseudomonas strain K-52 (1998), Biotechnol. Appl. Biochem., 27, 159-166.
[Chaudhary 1996] Chaudhary, A.; Gupta, L.K.; Gupta, J.K.; Banerjee, U.C. Purification and properties of levanase from Rhodotorula sp. (1996), J. Biotechnol., 46, 55-61.
[Lim 1998] Lim, Y.S.; Kang, S.K.; Lee, S.O.; Lee, J.D.; Lee, T.H. Purification and charakterization of a levanase from Streptomyces sp. 366L (1998), J. Biotechnol., 61, 33-41.
[Kang 1999] Kang, E.J.; Lee, S.O.; Lee, J.D.; Lee, T.H. Purification and characterization of a levanbiose-producing levanase from Pseudomonas sp. No. 43 (1999), Biotechnol. Appl. Biochem., 29, 263-268.
[Miasnikov 1997] Miasnikov, A.N. Characterization of a novel endo-levanase and its gene from Bacillus sp. L7 (1997), FEMS Microbiol. Lett., 154, 23-28.
[Menendez 2002] Menendez, C.; Hernandez, L.; Selman, G.; Mendoza, M.F.; Hevia, P.; Sotolongo, M.; Arrieta, J.G. Molecular cloning and expression in Escherichia coli of an exo-levanase gene from the endophytic bacterium Gluconacetobacter diazotrophicus SRT4 (2002), Curr. Microbiol., 45, 5-12.
[Menendez 2004] Menendez, C.; Hernandez, L.; Banguela, A.; Pais, J. Functional production and secretion of the Gluconacetobacter diazotrophicus fructose-releasing exo-levanase (LsdB) in Pichia pastoris (2004), Enzyme Microb. Technol., 34, 446-452.
[Van den Ende 2003] Van den Ende, W.; De Coninck, B.; Clerens, S.; Vergauwen, R.; Van Laere, A. Unexpected presence of fructan 6-exohydrolases (6-FEHs) in non-fructan plants: characterization, cloning, mass mapping and functional analysis of a novel 'cell-wall invertase-like' specific 6-FEH from sugar beet (Beta vulgaris L.) (2003), Plant J., 36, 697-710.
[Curticapean 2007] Curticapean, M.C.; Dragan-Bularda, M. The enzymatic activity from the sediment of the Gilau dam reservoir - Cluj county (2007), J. Biochem. Biophys. Methods, 69, 261-272.
[Menendez 2009] Menendez, C.; Banguela, A.; Caballero-Mellado, J.; Hernandez, L. Transcriptional regulation and signal-peptide-dependent secretion of exolevanase (LsdB) in the endophyte Gluconacetobacter diazotrophicus (2009), Appl. Environ. Microbiol., 75, 1782-1785.
[Kasperowicz 2010] Kasperowicz, A.; Pristas, P.; Piknova, M.; Javorsky, P.; Guczynska, W.; Michalovski, T.; Kwiatkowska, E. Fructanolytic and saccharolytic enzymes of Treponema zioleckii strain kT (2010), Anaerobe, 16, 387-392.
[Li 2014] Li, L.; Chen, C.; Li, K.; Wang, Y.; Gao, C.; Ma, C.; Xu, P. Efficient simultaneous saccharification and fermentation of inulin to 2,3-butanediol by thermophilic Bacillus licheniformis ATCC 14580 (2014), Appl. Environ. Microbiol., 80, 6458-6464.
[Dahech 2013] Dahech, I.; Ben Ayed, H.; Belghith, K.S.; Belghith, H.; Mejdoub, H. Microbial production of levanase for specific hydrolysis of levan (2013), Int. J. Biol. Macromol., 60, 128-133.
[Porras-Dominguez 2014] Porras-Dominguez, J.; Avila-Fernandez, A.; Rodriguez-Alegri­a, M.; Miranda-Molina, A.; Escalante, A.; Gonzalez-Cervantes, R.; Olvera, C.; Lopez Mungui­a, A. Levan-type FOS production using a Bacillus licheniformis endolevanase (2014), Process Biochem., 49, 783-790.
[Ozaki 2017] Ozaki, T.; Abe, N.; Kimura, K.; Suzuki, A.; Kaneko, J. Genomic analysis of Bacillus subtilis lytic bacteriophage phiNIT1 capable of obstructing natto fermentation carrying genes for the capsule-lytic soluble enzymes poly-gamma-glutamate hydrolase and levanase (2017), Biosci. Biotechnol. Biochem., 81, 135-146 .
[Porras-Dominguez 2017] Porras-Dominguez, J.R.; Rodriguez-Alegria, M.E.; Avila-Fernandez, A.; Montiel-Salgado, S.; Lopez-Munguia, A. Levan-type fructooligosaccharides synthesis by a levansucrase-endolevanase fusion enzyme (LevB1SacB) (2017), Carbohydr. Polym., 177, 40-48 .
[Shi 2019] Shi, Q.; Hou, Y.; Xu, Y.; Moerkeberg Krogh, K.B.R.; Tenkanen, M. Enzymatic analysis of levan produced by lactic acid bacteria in fermented doughs (2019), Carbohydr. Polym., 208, 285-293 .
[Mendez-Lorenzo 2015] Mendez-Lorenzo, L.; Porras-Dominguez, J.R.; Raga-Carbajal, E.; Olvera, C.; Rodriguez-Alegria, M.E.; Carrillo-Nava, E.; Costas, M.; Lopez Munguia, A. Intrinsic levanase activity of Bacillus subtilis 168 levansucrase (SacB) (2015), PLoS ONE, 10, e0143394 .